ganoderic acid T
Homo sapiens, Comparative Toxicogenomics Database, MeSH C550530

Ganoderic acid T analog results in increased activity of protein:
- CASP3, CASP9 (PMID 26282491)

Ganoderic acid T results in increased activity of protein:
- CASP3, CASP9 (PMID 26282491)

Interactions in context:
- Acetylcysteine inhibits the reaction [ganoderic acid T analog results in increased activity of CASP3 protein] (PMID 26282491)
- Acetylcysteine inhibits the reaction [ganoderic acid T results in increased activity of CASP3 protein] (PMID 26282491)
- CAT protein inhibits the reaction [ganoderic acid T analog results in increased activity of CASP3 protein] (PMID 26282491)
- CAT protein inhibits the reaction [ganoderic acid T results in increased activity of CASP3 protein] (PMID 26282491)
- diphenyleneiodonium inhibits the reaction [ganoderic acid T analog results in increased activity of CASP3 protein] (PMID 26282491)
- diphenyleneiodonium inhibits the reaction [ganoderic acid T results in increased activity of CASP3 protein] (PMID 26282491)
- Acetylcysteine inhibits the reaction [ganoderic acid T analog results in increased activity of CASP9 protein] (PMID 26282491)
- Acetylcysteine inhibits the reaction [ganoderic acid T results in increased activity of CASP9 protein] (PMID 26282491)
- CAT protein inhibits the reaction [ganoderic acid T analog results in increased activity of CASP9 protein] (PMID 26282491)
- CAT protein inhibits the reaction [ganoderic acid T results in increased activity of CASP9 protein] (PMID 26282491)
- diphenyleneiodonium inhibits the reaction [ganoderic acid T analog results in increased activity of CASP9 protein] (PMID 26282491)
- diphenyleneiodonium inhibits the reaction [ganoderic acid T results in increased activity of CASP9 protein] (PMID 26282491)

Effects on cell and tissue processes:
- Acetylcysteine inhibits the reaction [ganoderic acid T analog results in increased apoptotic process], in HeLa Cells (PMID 26282491)
- Acetylcysteine inhibits the reaction [ganoderic acid T results in increased apoptotic process], in HeLa Cells (PMID 26282491)
- CAT protein inhibits the reaction [ganoderic acid T analog results in increased apoptotic process], in HeLa Cells (PMID 26282491)
- CAT protein inhibits the reaction [ganoderic acid T results in increased apoptotic process], in HeLa Cells (PMID 26282491)
- diphenyleneiodonium inhibits the reaction [ganoderic acid T analog results in increased apoptotic process], in HeLa Cells (PMID 26282491)
- diphenyleneiodonium inhibits the reaction [ganoderic acid T results in increased apoptotic process], in HeLa Cells (PMID 26282491)
- ganoderic acid T analog results in increased apoptotic process, in HeLa Cells (PMID 26282491)
- ganoderic acid T results in increased apoptotic process, in HeLa Cells (PMID 26282491)
- Acetylcysteine inhibits the reaction [ganoderic acid T analog results in decreased glutathione biosynthetic process], in HeLa Cells (PMID 26282491)
- Acetylcysteine inhibits the reaction [ganoderic acid T results in decreased glutathione biosynthetic process], in HeLa Cells (PMID 26282491)
- CAT protein inhibits the reaction [ganoderic acid T analog results in decreased glutathione biosynthetic process], in HeLa Cells (PMID 26282491)
- CAT protein inhibits the reaction [ganoderic acid T results in decreased glutathione biosynthetic process], in HeLa Cells (PMID 26282491)
- diphenyleneiodonium inhibits the reaction [ganoderic acid T analog results in decreased glutathione biosynthetic process], in HeLa Cells (PMID 26282491)
- diphenyleneiodonium inhibits the reaction [ganoderic acid T results in decreased glutathione biosynthetic process], in HeLa Cells (PMID 26282491)
- ganoderic acid T analog results in decreased glutathione biosynthetic process, in HeLa Cells (PMID 26282491)
- ganoderic acid T results in decreased glutathione biosynthetic process, in HeLa Cells (PMID 26282491)
- Acetylcysteine inhibits the reaction [ganoderic acid T analog results in decreased glutathione peroxidase activity], in HeLa Cells (PMID 26282491)
- Acetylcysteine inhibits the reaction [ganoderic acid T results in decreased glutathione peroxidase activity], in HeLa Cells (PMID 26282491)
- CAT protein inhibits the reaction [ganoderic acid T analog results in decreased glutathione peroxidase activity], in HeLa Cells (PMID 26282491)
- CAT protein inhibits the reaction [ganoderic acid T results in decreased glutathione peroxidase activity], in HeLa Cells (PMID 26282491)
- diphenyleneiodonium inhibits the reaction [ganoderic acid T analog results in decreased glutathione peroxidase activity], in HeLa Cells (PMID 26282491)
- diphenyleneiodonium inhibits the reaction [ganoderic acid T results in decreased glutathione peroxidase activity], in HeLa Cells (PMID 26282491)
- ganoderic acid T analog results in decreased glutathione peroxidase activity, in HeLa Cells (PMID 26282491)
- ganoderic acid T results in decreased glutathione peroxidase activity, in HeLa Cells (PMID 26282491)
- Acetylcysteine inhibits the reaction [ganoderic acid T results in increased reactive oxygen species biosynthetic process], in HeLa Cells (PMID 26282491)
- CAT protein inhibits the reaction [ganoderic acid T results in increased reactive oxygen species biosynthetic process], in HeLa Cells (PMID 26282491)
- diphenyleneiodonium inhibits the reaction [ganoderic acid T results in increased reactive oxygen species biosynthetic process], in HeLa Cells (PMID 26282491)
- ganoderic acid T results in increased reactive oxygen species biosynthetic process, in HeLa Cells (PMID 26282491)
- Acetylcysteine inhibits the reaction [ganoderic acid T analog results in increased reactive oxygen species metabolic process], in HeLa Cells (PMID 26282491)
- CAT protein inhibits the reaction [ganoderic acid T analog results in increased reactive oxygen species metabolic process], in HeLa Cells (PMID 26282491)
- diphenyleneiodonium inhibits the reaction [ganoderic acid T analog results in increased reactive oxygen species metabolic process], in HeLa Cells (PMID 26282491)
- ganoderic acid T analog results in increased reactive oxygen species metabolic process, in HeLa Cells (PMID 26282491)
- Acetylcysteine inhibits the reaction [ganoderic acid T affects regulation of mitochondrial membrane potential], in HeLa Cells (PMID 26282491)
- Acetylcysteine inhibits the reaction [ganoderic acid T analog results in increased regulation of mitochondrial membrane potential], in HeLa Cells (PMID 26282491)
- CAT protein inhibits the reaction [ganoderic acid T affects regulation of mitochondrial membrane potential], in HeLa Cells (PMID 26282491)
- CAT protein inhibits the reaction [ganoderic acid T analog results in increased regulation of mitochondrial membrane potential], in HeLa Cells (PMID 26282491)
- diphenyleneiodonium inhibits the reaction [ganoderic acid T affects regulation of mitochondrial membrane potential], in HeLa Cells (PMID 26282491)
- diphenyleneiodonium inhibits the reaction [ganoderic acid T analog results in increased regulation of mitochondrial membrane potential], in HeLa Cells (PMID 26282491)
- ganoderic acid T affects regulation of mitochondrial membrane potential, in HeLa Cells (PMID 26282491)
- ganoderic acid T analog results in increased regulation of mitochondrial membrane potential, in HeLa Cells (PMID 26282491)
- Acetylcysteine inhibits the reaction [ganoderic acid T analog results in decreased superoxide dismutase activity], in HeLa Cells (PMID 26282491)
- Acetylcysteine inhibits the reaction [ganoderic acid T results in decreased superoxide dismutase activity], in HeLa Cells (PMID 26282491)
- CAT protein inhibits the reaction [ganoderic acid T analog results in decreased superoxide dismutase activity], in HeLa Cells (PMID 26282491)
- CAT protein inhibits the reaction [ganoderic acid T results in decreased superoxide dismutase activity], in HeLa Cells (PMID 26282491)
- diphenyleneiodonium inhibits the reaction [ganoderic acid T analog results in decreased superoxide dismutase activity], in HeLa Cells (PMID 26282491)
- diphenyleneiodonium inhibits the reaction [ganoderic acid T results in decreased superoxide dismutase activity], in HeLa Cells (PMID 26282491)
- ganoderic acid T analog results in decreased superoxide dismutase activity, in HeLa Cells (PMID 26282491)
- ganoderic acid T results in decreased superoxide dismutase activity, in HeLa Cells (PMID 26282491)
